cis-41-C58oyl-ACP (cpd16934) in ModelSEED biochemistry

formula C69H133N2O9PRS, charge -1, mass 1197.0

Formed in:
- S-Adenosyl-L-methionine + cis-41-C57oyl-ACP <=> S-Adenosyl-homocysteine + H+ + cis-41-C58oyl-ACP (rxn13492)
Consumed in:
- S-Adenosyl-L-methionine + cis-41-C58oyl-ACP <=> S-Adenosyl-homocysteine + H+ + methoxy-meroacyl-ACP-2 (rxn13480)